trim69 (ZFIN:ZDB-GENE-030131-857)
Organism: Danio rerio
Type: Gene Ontology causal activity model

Annotated activities:
- trim69 acts causally upstream of or within regulation of apoptotic process [PMID 27031046]
- trim69 acts causally upstream of or within brain development [PMID 27050765]